Reactions and enzymes of one metabolic pathway
1. Chorismate = prephenate
   enzyme: chorismate mutase (EC 5.4.99.5) [Saccharomyces cerevisiae S288C ARO7; Escherichia coli K-12 pheA, tyrA; Arabidopsis thaliana CM1, CM2, CM3; Bacillus subtilis subsp. subtilis str. 168 aroA, aroH]
   note: natural substrates
   ids: KEGG R01715; MetaCyc CHORISMATEMUT-RXN; SABIO-RK 1827; BRENDA BR252
2. a 5,6,7,8-tetrahydropteridine + NADP+ = a 6,7-dihydropteridine + NADPH + H+
   enzyme: 6,7-dihydropteridine reductase (EC 1.5.1.34) [Homo sapiens QDPR; Mus musculus Qdpr; Escherichia coli K-12 nfsB]
   note: general reaction (see R01794)   NAD+ (see R07354 and R01793); natural substrates
   ids: KEGG R07355; MetaCyc 1.5.1.34-RXN; BRENDA BR43856
3. L-phenylalanine + pyruvate = phenylpyruvate + L-alanine
   enzyme: alanine-oxo-acid transaminase (EC 2.6.1.12); glutamine-pyruvate transaminase (EC 2.6.1.15); alanine-glyoxylate transaminase (EC 2.6.1.44) [Homo sapiens AGXT, AGXT2; Mus musculus Agxt, Agxt2; Saccharomyces cerevisiae S288C AGX1; Arabidopsis thaliana AGT2, AGT3, At3g08860, GGAT1, GGAT2, AGT1]; serine-pyruvate transaminase (EC 2.6.1.51) [Homo sapiens AGXT; Mus musculus Agxt; Arabidopsis thaliana AGT1]; aromatic-amino-acid transaminase (EC 2.6.1.57) [Saccharomyces cerevisiae S288C ARO8, ARO9; Escherichia coli K-12 tyrB]; phenylalanine(histidine) transaminase (EC 2.6.1.58); glutamine-phenylpyruvate transaminase (EC 2.6.1.64) [Homo sapiens KYAT1; Mus musculus Kyat1]
   note: natural substrates
   ids: KEGG R00692; MetaCyc 2.6.1.58-RXN; SABIO-RK 1072; BRENDA BR47420
4. (E)-cinnamoyl-CoA + (R)-(phenyl)lactate = (E)-cinnamate + (R)-(phenyl)lactoyl-CoA
   enzyme: 3-(aryl)acryloyl-CoA:(R)-3-(aryl)lactate CoA-transferase (EC 2.8.3.17)
   note: natural substrates
   ids: KEGG R07796; MetaCyc 2.8.3.17-RXN; BRENDA BR47452
5. L-arogenate = L-phenylalanine + H2O + CO2
   enzyme: prephenate dehydratase (EC 4.2.1.51) [Saccharomyces cerevisiae S288C PHA2; Escherichia coli K-12 pheA; Arabidopsis thaliana ADT1, ADT2, ADT6; Bacillus subtilis subsp. subtilis str. 168 pheA]; arogenate dehydratase (EC 4.2.1.91) [Arabidopsis thaliana ADT1, ADT2, ADT3, ADT4, ADT5, ADT6]
   note: natural substrates
   ids: KEGG R00691; MetaCyc CARBOXYCYCLOHEXADIENYL-DEHYDRATASE-RXN; SABIO-RK 1071; BRENDA BR48340
6. L-arogenate + 2-oxoglutarate = prephenate + L-glutamate
   enzyme: aspartate transaminase (EC 2.6.1.1) [Homo sapiens GOT1L1, GOT1, GOT2; Mus musculus Got1l1, Got1, Got2; Saccharomyces cerevisiae S288C AAT2, AAT1; Escherichia coli K-12 aspC; Arabidopsis thaliana ASP1, ASP2, ASP3, ASP4, ASP5, PAT; Bacillus subtilis subsp. subtilis str. 168 aspB, yhdR]; aromatic-amino-acid transaminase (EC 2.6.1.57) [Saccharomyces cerevisiae S288C ARO8, ARO9; Escherichia coli K-12 tyrB]; aspartate-prephenate aminotransferase (EC 2.6.1.78) [Arabidopsis thaliana PAT]; glutamate-prephenate aminotransferase (EC 2.6.1.79) [Arabidopsis thaliana PAT]
   note: natural substrates
   ids: KEGG R07276; MetaCyc PREPHENATE-TRANSAMINE-RXN; SABIO-RK 9205; BRENDA BR48630
7. L-phenylalanine + 2-oxoglutarate = phenylpyruvate + L-glutamate
   enzyme: aspartate transaminase (EC 2.6.1.1) [Homo sapiens GOT1L1, GOT1, GOT2; Mus musculus Got1l1, Got1, Got2; Saccharomyces cerevisiae S288C AAT2, AAT1; Escherichia coli K-12 aspC; Arabidopsis thaliana ASP1, ASP2, ASP3, ASP4, ASP5, PAT; Bacillus subtilis subsp. subtilis str. 168 aspB, yhdR]; diiodotyrosine transaminase (EC 2.6.1.24); tryptophan transaminase (EC 2.6.1.27) [Arabidopsis thaliana ISS1, TAA1, TAR1, TAR2]; 2-aminoadipate transaminase (EC 2.6.1.39) [Homo sapiens AADAT; Mus musculus Aadat; Saccharomyces cerevisiae S288C ARO8]; branched-chain-amino-acid transaminase (EC 2.6.1.42) [Homo sapiens BCAT1, BCAT2; Mus musculus Bcat1, Bcat2; Saccharomyces cerevisiae S288C BAT1, BAT2; Escherichia coli K-12 ilvE; Arabidopsis thaliana BCAT1, BCAT2, BCAT3, BCAT5, BCAT6; Bacillus subtilis subsp. subtilis str. 168 ilvE, ilvK]; tyrosine transaminase (EC 2.6.1.5) [Homo sapiens TAT; Mus musculus Tat; Arabidopsis thaliana ISS1, TAT]; aromatic-amino-acid transaminase (EC 2.6.1.57) [Saccharomyces cerevisiae S288C ARO8, ARO9; Escherichia coli K-12 tyrB]; aromatic-amino-acid-glyoxylate transaminase (EC 2.6.1.60); glutamine-phenylpyruvate transaminase (EC 2.6.1.64) [Homo sapiens KYAT1; Mus musculus Kyat1]; kynurenine-oxoglutarate transaminase (EC 2.6.1.7) [Homo sapiens AADAT, GOT2, KYAT1, KYAT3; Mus musculus Aadat, Got2, Kyat1, Kyat3; Saccharomyces cerevisiae S288C ARO9, BNA3]; aspartate-phenylpyruvate transaminase (EC 2.6.1.70); glutamate-prephenate aminotransferase (EC 2.6.1.79) [Arabidopsis thaliana PAT]; histidinol-phosphate transaminase (EC 2.6.1.9) [Saccharomyces cerevisiae S288C HIS5; Escherichia coli K-12 hisC; Arabidopsis thaliana HISN6A, HISN6B; Bacillus subtilis subsp. subtilis str. 168 hisC]; 2-aminobutyrate-2-oxoglutarate transaminase (EC 2.6.1.B23)
   note: Evidence suggests that in mammals mitochondrial aspartate aminotransferase (EC 2.6.1.1) catalyzes this reaction in the degradation of |FRAME: PHE| |CITS: [4623131] [16640556] [17442055]|.; natural substrates
   ids: KEGG R00694; MetaCyc RXN-10814; SABIO-RK 1074; BRENDA BS353519
8. (R)-3-(phenyl)lactoyl-CoA = (E)-cinnamoyl-CoA + H2O
   enzyme: phenyllactyl-CoA dehydratase (EC 4.2.1.175)
   note: natural substrates
   ids: MetaCyc RXN-19883; BRENDA BR51461
9. phenylethanol + NAD+ = phenylacetaldehyde + NADH
   enzyme: alcohol dehydrogenase (EC 1.1.1.1) [Homo sapiens ADH1A, ADH1B, ADH1C, ADH6, ADH7, ADH5; Mus musculus Adh1, Adh7, Adh5; Saccharomyces cerevisiae S288C ADH1, ADH2, ADH3, ADH4, ADH5, SFA1; Escherichia coli K-12 yiaY, adhE, adhP, eutG, frmA; Arabidopsis thaliana ADH1, At1g22430, At1g22440, At1g32780, At1g64710, At4g22110, At5g24760, At5g42250, ADH2]; indole-3-acetaldehyde reductase (NADH) (EC 1.1.1.190); alcohol dehydrogenase [NAD(P)+] (EC 1.1.1.71) [Homo sapiens CBR1; Mus musculus Cbr1]; aryl-alcohol dehydrogenase (EC 1.1.1.90) [Homo sapiens ADH1B, ADH1C]; (S)-specific secondary alcohol dehydrogenase (EC 1.1.1.B3)
   note: natural substrates
   ids: KEGG R02611; MetaCyc RXN-7700; SABIO-RK 2516; BRENDA BS186840
10. phenylpyruvate + CoA + oxidized ferredoxin = phenylacetyl-CoA + CO2 + reduced ferredoxin
   enzyme: 3-methyl-2-oxobutanoate dehydrogenase (ferredoxin) (EC 1.2.7.7); indolepyruvate ferredoxin oxidoreductase (EC 1.2.7.8)
   note: natural substrates, generic, protein
   ids: MetaCyc RXN-23387; BRENDA BS359419
11. L-Phenylalanine + Tetrahydropteridine + Oxygen <=> L-Tyrosine + 4a-Hydroxy-5,6,7,8-tetrahydropteridine
   enzyme: phenylalanine 4-monooxygenase (EC 1.14.16.1) [Homo sapiens PAH; Mus musculus Pah]
   note: natural substrates
   ids: BRENDA BR40406
12. 4a-hydroxy-tetrahydrobiopterin = 7,8-dihydrobiopterin + H2O
   enzyme: 4a-hydroxytetrahydrobiopterin dehydratase (EC 4.2.1.96) [Homo sapiens PCBD2, PCBD1; Mus musculus Pcbd2, Pcbd1; Saccharomyces cerevisiae S288C YHL018W; Arabidopsis thaliana ATP1, PDL2]
   note: natural substrates
   ids: KEGG R04734; MetaCyc RXN-7908; BRENDA BR468,BS2138
13. ATP + L-phenylalanine + tRNAPhe = AMP + diphosphate + L-phenylalanyl-tRNAPhe
   enzyme: phenylalanine-tRNA ligase (EC 6.1.1.20) [Homo sapiens FARSA, FARSB, FARS2; Mus musculus Farsa, Farsb, Fars2; Saccharomyces cerevisiae S288C FRS2, FRS1, MSF1; Escherichia coli K-12 pheS, pheT; Arabidopsis thaliana At4g39280, At1g72550, At3g58140; Bacillus subtilis subsp. subtilis str. 168 pheS, pheT]
   note: natural substrates
   ids: KEGG R03660; SABIO-RK 409; BRENDA BR51
14. 3-phenylpropanoate + electron-transfer flavoprotein = trans-cinnamate + reduced electron-transfer flavoprotein
   enzyme: 3-(aryl)acrylate reductase (EC 1.3.8.15)
   note: natural substrates, protein
   ids: BRENDA BR52971
15. prephenate = phenylpyruvate + H2O + CO2
   enzyme: prephenate dehydratase (EC 4.2.1.51) [Saccharomyces cerevisiae S288C PHA2; Escherichia coli K-12 pheA; Arabidopsis thaliana ADT1, ADT2, ADT6; Bacillus subtilis subsp. subtilis str. 168 pheA]; arogenate dehydratase (EC 4.2.1.91) [Arabidopsis thaliana ADT1, ADT2, ADT3, ADT4, ADT5, ADT6]
   note: natural substrates
   ids: KEGG R01373; MetaCyc PREPHENATEDEHYDRAT-RXN; SABIO-RK 1575; BRENDA BR3398
16. phenylpyruvate = phenylacetaldehyde + CO2
   enzyme:  (EC 4.1.1); pyruvate decarboxylase (EC 4.1.1.1) [Arabidopsis thaliana PDC1, PDC2, PDC3, PDC4]; phenylpyruvate decarboxylase (EC 4.1.1.43) [Saccharomyces cerevisiae S288C ARO10, PDC1, PDC5, PDC6]; benzoylformate decarboxylase (EC 4.1.1.7); branched-chain-2-oxoacid decarboxylase (EC 4.1.1.72) [Saccharomyces cerevisiae S288C ARO10, PDC1, PDC5, PDC6, THI3]; indolepyruvate decarboxylase (EC 4.1.1.74) [Saccharomyces cerevisiae S288C ARO10, PDC1, PDC5, PDC6]
   note: natural substrates
   ids: KEGG R01377; MetaCyc PHENYLPYRUVATE-DECARBOXYLASE-RXN; BRENDA BR303
17. ATP + L-phenylalanine + H2O = AMP + diphosphate + D-phenylalanine
   enzyme: phenylalanine racemase (ATP-hydrolysing) (EC 5.1.1.11)
   note: multi-step reaction (ligating L-phenylalanine and [enzyme]-thiol, epimerizing and thioester-hydrolysing); natural substrates, multi-step reaction
   ids: KEGG R00686; MetaCyc 5.1.1.11-RXN; BRENDA BR164
18. L-phenylalanine = L-beta-phenylalanine
   enzyme: phenylalanine aminomutase (L-beta-phenylalanine forming) (EC 5.4.3.10); phenylalanine aminomutase (D-beta-phenylalanine forming) (EC 5.4.3.11)
   note: natural substrates
   ids: MetaCyc RXN-13484,RXN-13649; BRENDA BR50482,BR52647
19. phenylacetaldehyde + NAD+ + H2O = phenylacetate + NADH + H+
   enzyme: aminobutyraldehyde dehydrogenase (EC 1.2.1.19) [Homo sapiens ALDH1A1, ALDH9A1, ALDH2; Mus musculus Aldh1a1, Aldh9a1, Aldh2; Escherichia coli K-12 patD, puuC; Arabidopsis thaliana ALDH10A8, ALDH10A9]; aldehyde dehydrogenase (NAD+) (EC 1.2.1.3) [Homo sapiens ALDH1A1, ALDH1B1, ALDH3A2, ALDH3B2, ALDH7A1, ALDH9A1, ALDH2; Mus musculus Aldh1a1, Aldh1a7, Aldh1b1, Aldh3a2, Aldh3b2, Aldh3b3, Aldh7a1, Aldh9a1, Aldh2; Saccharomyces cerevisiae S288C ALD2, ALD3, HFD1; Arabidopsis thaliana ALDH22A1, ALDH2B4, ALDH2B7, ALDH2C4, ALDH3F1, ALDH3H1, ALDH3I1, ALDH7B4; Bacillus subtilis subsp. subtilis str. 168 ywdH, aldX, dhaS, aldY]; phenylacetaldehyde dehydrogenase (EC 1.2.1.39) [Escherichia coli K-12 feaB]; aldehyde dehydrogenase [NAD(P)+] (EC 1.2.1.5) [Homo sapiens ALDH3A1, ALDH3B1; Mus musculus Aldh3a1, Aldh3b1; Saccharomyces cerevisiae S288C ALD4]; betaine-aldehyde dehydrogenase (EC 1.2.1.8) [Homo sapiens ALDH7A1; Mus musculus Aldh7a1; Escherichia coli K-12 betA, betB; Arabidopsis thaliana ALDH10A8, ALDH10A9; Bacillus subtilis subsp. subtilis str. 168 gbsA]; aldehyde ferredoxin oxidoreductase (EC 1.2.7.5)
   note: NADP+ (see R02537); natural substrates
   ids: KEGG R02536; MetaCyc PHENDEHYD-RXN; SABIO-RK 2456; BRENDA BR36781,BS374293
Gene names in square brackets are Swiss-Prot proteins with that EC number.

Pathway: phenylalanine metabolism (BRENDA pathway; reactions matched in BKMS-react)